A biochemical reaction

## Equation
Pyranoside + Acceptor <=> 3-Dehydropyranoside + Reduced acceptor

## Compounds
- Acceptor (C00028)
- Reduced acceptor (C00030)
- Pyranoside (C15594)
- 3-Dehydropyranoside (C15595)

The reaction described above: pyranoside:acceptor oxidoreductase
KEGG reaction R07348

## Enzymes
- pyranose dehydrogenase (acceptor) (EC 1.1.99.29)
